# Sphingomyelin synthase
Organism: Homo sapiens
Source: UniProt family, family

Members (3):
- SAMD8, SGMS1, SGMS2